Organism: Mus musculus

Ligands in cell-cell communication lists:
Clcf1 (Cardiotrophin-like cytokine factor 1): listed by LIANA mouse consensus

Receptor: Cntfr+Il6st+Lifr